4-nitrophenol 4-monooxygenase
EC 1.14.13.167
Class: Oxidoreductases > Acting on paired donors, with incorporation or reduction of molecular oxygen > With NADH or NADPH as one donor, and incorporation of one atom of oxygen into the other donor
Systematic name: 4-nitrophenol,NAD(P)H:oxygen 4-oxidoreductase (4-hydroxylating, nitrite-forming)
Also called: pnpA (gene name); pdcA (gene name)

Reaction
4-nitrophenol + NADPH + H+ + O2 = 1,4-benzoquinone + nitrite + NADP+ + H2O

Reactions in KEGG
p-Benzoquinone + Nitrite + NADP+ + H2O <=> 4-Nitrophenol + Oxygen + NADPH + H+ (R05258)

Substrates
4-nitrophenol; NADPH; H+; O2

Products
1,4-benzoquinone; nitrite; NADP+; H2O

Pathways
Aminobenzoate degradation (map00627)
Microbial metabolism in diverse environments (map01120)

Comment
Contains FAD. The enzyme catalyses the first step in a degradation pathway for 4-nitrophenol, the oxidation of 4-nitrophenol at position 4 with the concomitant removal of the nitro group as nitrite. The enzyme from the bacterium Pseudomonas sp. strain WBC-3 also catalyses EC 1.14.13.166, 4-nitrocatechol 4-monooxygenase.

Orthologs
4-nitrocatechol/4-nitrophenol 4-monooxygenase (pnpA, K21725)

History
EC 1.14.13.167 created 2012

References
Zhang JJ et al. Identification and characterization of catabolic para-nitrophenol 4-monooxygenase and para-benzoquinone reductase from Pseudomonas sp. strain WBC-3. J Bacteriol 191:2703-10 (2009) PMID:19218392
